Halauxifen-methyl: biotransformation pathway (enviPath, EAWAG-SOIL)

[...] As stated above, XDE-729 methyl gave rise to relatively high levels of unextracted residue in microbially active soils. Generally, the pyridine ring-labelled material tended to give higher levels of unextracted residues, with 62.5 82.5% AR at 104 DAT; the phenyl ring-labelled material gave 59.5 64.4% AR as unextracted at 104 DAT. However, mineralisation was moderate with 1.8 17.3% AR as CO2 at 104 DAT with the phenyl ring-labelled material and 3.3 21.0% AR at 104 days with the pyridine ring-labelled material. Mineralisation would suggest that the molecule is undergoing significant degradation, as would the presence of polar and "other" material. In particular, the RefSol 03-G soil which met the Uniform Principles unextracted residue/mineralisation criteria, showed up to 4.4% polar material and up to 7.2% of "other" comprising a number of unidentified components, none of which exceeded 5% AR. Again, this suggests that significant degradation is occurring to the a.s. and its primary metabolites in microbially active soils rather than unchanged or relatively unchanged substance being incorporated into soil as unextracted residue. In the sterile soils, much lower levels of mineralisation and formation of unextracted residues were seen at equivalent sample times, suggesting that microbial activity is responsible for degradation of the active substance and metabolites and incorporation of the radiolabelled residue into unextracted residues. Results of the sterile incubations also suggest that there was a slowing of the degradation of XDE-729 methyl, although it was still relatively rapid (non-sterile soil DT50 values in the range of 1 2 days and DT90 values in the range 4 16 days; sterile soil DT50 in the range 7-12 days and DT90 values in the range 22-75 days. This suggests that microbial activity is involved in degradation of XDE-729 methyl, but abiotic processes are also likely to be involved. The magnitude of degradation rates seen in the hydrolysis study suggests that simple hydrolysis may not be the dominant abiotic process, but that there may be some form of catalysed process occurring to maintain the relatively rapid degradation of the a.s. in the absence of an active microbial population. In addition, the sterile incubations demonstrate that degradation of X11393729 is clearly microbially mediated, with an accumulation of residues of this metabolite at high levels at the end of the study in sterile incubations, as opposed to rapid formation followed by relatively fast decline under non-sterile conditions. This would further support the theory that the formation of unextracted residues following application of XDE-729 methyl is due to microbial degradation processes. Three metabolites were positively identified. The primary metabolite, X11393729, is the demethylated carboxylic acid metabolite and can be thought of as the acid formed by hydrolysis of the ester bond; the methyl group is lost from the pyridine ring. High levels were formed relatively quickly, maximum levels being 38.2 72.7 % AR at 3 - 7 DAT. The subsequent study in sterile samples of the same soils demonstrated slower transformation of XDE-729 methyl to the acid suggesting that although an abiotic process was capable of forming the acid, microbial degradation is still likely to be significant in the formation of the acid. The sterile incubations also demonstrated that microbial degradation is also likely to be responsible for degradation of X11393729 as its concentrations had not apparently peaked during the 62 day sterile incubation in all four soils, whereas concentrations had markedly declined by this point in the microbially active incubations. The secondary metabolite in terms of concentration was X11449757 which reached 2.7 17.4 % AR at 3 - 14 DAT. Generally the peak of formation of X11449757 was one sample time after the peak of X11393729 formation suggesting relatively rapid formation of X11449757 from X11393729. X11449757 appears to be formed from X11393729 by loss of the methyl group associated with the phenyl ring, forming a hydroxyl group. A further metabolite, X11406790, was also identified, but the maximum amount seen was 1.4% AR at 3 DAT. It is considered by the RMS that this metabolite does not need any further consideration in environmental exposure assessment for soil or groundwater. However, both X11393729 and X11449757 must be included in environmental exposure assessment for soil and groundwater. X11406790 appears to be formed from XDE-729 methyl by loss of the methyl group associated with the phenyl ring, forming a hydroxyl group.